resorcinol
Bos taurus, Comparative Toxicogenomics Database, MeSH C031389

Interactions in context:
- resorcinol inhibits the reaction [[[LPO protein co-treated with Hydrogen Peroxide] results in increased oxidation of Acrylonitrile] which results in increased chemical synthesis of Cyanides] (PMID 19825401)
